# TGIF1
Organism: Homo sapiens

Complexes listed under this subunit:
- TGIF1 x2 [PDB; PDB:6fqp, PDB:6fqq]